Target: hsa-miR-668-5p
Organism: Homo sapiens
Identifier: MIMAT0026636

Regulation collected from pathway and interaction resources:
- HNF4A (Hepatocyte nuclear factor 4-alpha) induces transcription of hsa-miR-668-5p [TransmiR; PMID 23775631]